PAK2 (p21 (RAC1) activated kinase 2)
Oryctolagus cuniculus, PhosphoSitePlus regulatory sites

Protein type: EC 2.7.11.1; KINASE; Kinase, protein; Protein kinase, STE; Protein kinase, Ser/Thr (non-receptor)
UniProt: Q29502

Modified sites with a known effect (2):
- S141 phosphorylation: TVKQKYLsFTPPEKD | function: enzymatic activity, induced | protein binding: CDC42 iso1 (disrupted) | PMID 16204230; 18984590
- T402 phosphorylation: PEQSKRStMVGTPYW | domain Pkinase | function: enzymatic activity, induced | PMID 18984590
